Pathway figure: Novel milestones for early esophageal carcinoma: From bench to bed
Paper: Novel milestones for early esophageal carcinoma: From bench to bed. Ji-Han Qi, et al. World J Gastrointest Oncol. 2024 Apr 15;16(4):1104-1118. PMC11037034, F3
Text mining of the figure suggests these Homo sapiens genes: IL32, MYD88, TLR4, SMAD2

Caption: Tumorigenic properties of Fusobacterium nucleatum and Porphyromonas gingivalis in early esophageal squamous cell carcinoma. Microorganisms play an important role in early esophageal squamous cell carcinoma (ESCC), and people with low esophageal microbial richness and salivary microbial diversity may be more likely to progress to esophageal squamous dysplasia (a precursor to ESCC) and ESCC. Fusobacterium nucleatum promoted the early progression of ESCC by upregulating the expression of IL-32/PRTN3 and activating the PI3K/AKT signaling pathway. Porphyromonas gingivalis fimbriae upregulates TLR4/MyD88 expression, which in turn activates GARP-mediated TGFβ/Smad signaling, thereby promoting the occurrence and development of ESCC. Fn: Fusobacterium nucleatum; Pg: Porphyromonas gingivalis; FimA: Fimbriae. Citation: The figure was created by author using MedPeer. The authors have obtained the permission for figure using from the medpeer.cn (Supplementary material).
